Naphthalene-1,2-diol <=> 1,2-Naphthoquinone
KEGG reaction R07017

[Equation]
Naphthalene-1,2-diol <=> 1,2-Naphthoquinone

[Compounds]
Naphthalene-1,2-diol (C03012, C10H8O2)
1,2-Naphthoquinone (C14783, C10H6O2)

[Substrate-product pairs]
Naphthalene-1,2-diol / 1,2-Naphthoquinone (RC01720)

[Pathways]
Metabolism of xenobiotics by cytochrome P450 (map00980)

[Comment]
oxidoreduction
